MNXR143908: anthocyanidin 3-O-coumaroylrutinoside 5-O-glucosyltransferase

Reaction: UDP (MNXM1102128) + an anthocyanidin 3-O-(4-coumaroyl-alpha-L-rhamnosyl-(1->6)-beta-D-glucoside) 5-O-glucoside (MNXM148901) + H(+) (MNXM1) = an anthocyanidin 3-O-(4-coumaroyl-alpha-L-rhamnosyl-(1->6)-beta-D-glucoside (MNXM114641) + UDP-alpha-D-glucose (MNXM1364019)
Mass and charge balanced.
Compounds:
- UDP (MNXM1102128; chebi:58223), C9H11N2O12P2, charge -3, SMILES O=C1C=CN([C@@H]2O[C@H](COP(=O)([O-])OP(=O)([O-])[O-])[C@@H](O)[C@H]2O)C(=O)N1
- an anthocyanidin 3-O-(4-coumaroyl-alpha-L-rhamnosyl-(1->6)-beta-D-glucoside) 5-O-glucoside (MNXM148901; metacycM:anthocyanidin-3-coum-rham-gluc-5-gluc), C42H45O21*2, charge 1, SMILES [*]C1=CC(C2=[O+]C3=CC(O)=CC(O[C@@H]4O[C@H](CO)[C@@H](O)[C@H](O)[C@H]4O)=C3C=C2O[C@@H]2O[C@H](CO[C@@H]3O[C@@H](C)[C@H](OC(=O)/C=C/C4=CC=C(O)C=C4)[C@@H](O)[C@H]3O)[C@@H](O)[C@H](O)[C@H]2O)=CC([*])=C1O
- H(+) (MNXM1; mnx:PROTON), H, charge 1, SMILES [H+]
- an anthocyanidin 3-O-(4-coumaroyl-alpha-L-rhamnosyl-(1->6)-beta-D-glucoside (MNXM114641; metacycM:Anthocyanidin-coum-rham-D-glucosides), C36H35O16*2, charge 1, SMILES [*]C1=CC(C2=[O+]C3=CC(O)=CC(O)=C3C=C2O[C@@H]2O[C@H](CO[C@@H]3O[C@@H](C)[C@H](OC(=O)/C=C/C4=CC=C(O)C=C4)[C@@H](O)[C@H]3O)[C@@H](O)[C@H](O)[C@H]2O)=CC([*])=C1O
- UDP-alpha-D-glucose (MNXM1364019; chebi:58885), C15H22N2O17P2, charge -2, SMILES O=C1C=CN([C@@H]2O[C@H](COP(=O)([O-])OP(=O)([O-])O[C@H]3O[C@H](CO)[C@@H](O)[C@H](O)[C@H]3O)[C@@H](O)[C@H]2O)C(=O)N1
EC numbers: 2.4.1.296 (anthocyanidin 3-O-coumaroylrutinoside 5-O-glucosyltransferase)

The same reaction in each source database:
- MetaCyc RXN-13964: UDP-alpha-D-glucose + an anthocyanidin 3-O-(4-coumaroyl-alpha-L-rhamnosyl-(1->6)-beta-D-glucoside => an anthocyanidin 3-O-(4-coumaroyl-alpha-L-rhamnosyl-(1->6)-beta-D-glucoside) 5-O-glucoside + UDP + H+
